Type: protein
Organism: Homo sapiens

Curated causal relations that act on it:
RNF138 (E3 ubiquitin-protein ligase RNF138) destabilizes [this protein] by ubiquitination.
  Evidence (PMID 27161866; Homo sapiens): RNF138 dependent ubiquitination of [this protein] and proteasome mediated degradation.

Regulated entity: RAD51D
Identifier: O75771
Protein name: DNA repair protein RAD51 homolog 4